Organism: Streptococcus pyogenes serotype M12 (strain MGAS9429)

Member: S-adenosylmethionine:tRNA ribosyltransferase-isomerase, gene queA (MGAS9429_Spy1187), UniProt Q1JL45, EC 2.4.99.17
  7-aminomethyl-7-carbaguanosine(34) in tRNA + S-adenosyl-L-methionine = epoxyqueuosine(34) in tRNA + adenine + L-methionine + 2 H(+) [RHEA:32155]
  Location: Cytoplasm
  Evidence for the pathway: by sequence model
Member: Queuine tRNA-ribosyltransferase, gene tgt (MGAS9429_Spy0177), UniProt Q1JNN4, EC 2.4.2.29
  7-aminomethyl-7-carbaguanine + guanosine(34) in tRNA = 7-aminomethyl-7-carbaguanosine(34) in tRNA + guanine [RHEA:24104]
  Cofactors: Zn(2+)
  Function: Catalyzes the base-exchange of a guanine (G) residue with the queuine precursor 7-aminomethyl-7-deazaguanine (PreQ1) at position 34 (anticodon wobble position) in tRNAs with GU(N) anticodons (tRNA-Asp, -Asn, -His and -Tyr). Catalysis occurs through a double-displacement mechanism. The nucleophile active site attacks the C1' of nucleotide 34 to detach the guanine base from the RNA, forming a covalent enzyme-RNA intermediate. The proton acceptor active site deprotonates the incoming PreQ1, allowing a nucleophilic attack on the C1' of the ribose to form the product. After dissociation, two additional enzymatic reactions on the tRNA convert PreQ1 to queuine (Q), resulting in the hypermodified nucleoside queuosine (7-(((4,5-cis-dihydroxy-2-cyclopenten-1-yl)amino)methyl)-7-deazaguanosine).
  Evidence for the pathway: by sequence model

Pathway: tRNA-queuosine biosynthesis (trna modification) in Streptococcus pyogenes serotype M12 (strain MGAS9429).
